Pathway figure: SLC3A2 in regulation of autophagy activation and cell radiosensitivity
Paper: SLC3A2/CD98hc, autophagy and tumor radioresistance: a link confirmed. David Digomann, et al. Autophagy. 2019;15(10):1850-1851. PMC6735542, F1
Automatic matches of the figure's words to Homo sapiens gene names (unchecked): SLC3A2, COCH, SLC7A11, SLC7A5, MTOR

Caption: The role of SLC3A2 in regulation of autophagy activation and cell radiosensitivity. (A) In HNSCC cells, SLC3A2 and its light chain subunit SLC7A5 play an important role in transport of essential amino acids (EAA) such as histidine, isoleucine, leucine, methionine, valine, tryptophan, phenylalanine and threonine as well as conditionally essential ones such as cysteine and tyrosine. This amino acid transport is important for biosynthesis, energy production in the tricarboxylic acid cycle (TCA cycle), and activation of the MTOR signaling pathway. SLC3A2 is also associated with the cystine (CSSC) transporter SLC7A11 which is critical for synthesis of glutathione, one of the major scavengers of reactive oxygen species (ROS). (B) Blocking of the SLC3A2-dependent amino acid transport inhibits the MTOR pathway, downregulates the TCA cycle and restrains tumor cell proliferation. This results in the activation of autophagy as a pro-survival mechanism.
